Gk, glycerol kinase (Rattus norvegicus)
=======================================

Lipid-related gene in the LIPID MAPS Proteome Database (LMP012744). Gene ID 79223. UniProt Q63060.

Synonyms: Gyk; ASTP;
Map Location: Xq22
EC Number: 2.7.1.30
Summary: cytosolic protein that increases nuclear binding of activated glucocorticoid receptor [RGD, Feb 2006]
Catalytic Activity: ATP + glycerol = ADP + sn-glycerol 3- phosphate.
Function: Key enzyme in the regulation of glycerol uptake and metabolism (By similarity). Increases the binding of activated glucocorticoid-receptor to nuclei in the presence of ATP
Pathway: Polyol metabolism; glycerol degradation via glycerol kinase pathway; sn-glycerol 3-phosphate from glycerol: step 1/1.
Similarity: Belongs to the FGGY kinase family
Subcellular Location: Mitochondrion outer membrane ; Peripheral membrane protein ; Cytoplasmic side {ECO:0000250}. Cytoplasm . Note=Bound to the mitochondrial surface or cytoplasmic
KEGG pathways: Glycerolipid metabolism; Metabolic pathways; PPAR signaling pathway
Reactome pathways: Fatty acid, triacylglycerol, and ketone body metabolism; Metabolism; Metabolism of lipids and lipoproteins; Triglyceride Biosynthesis
GO function: ATP binding (IEA); glycerol kinase activity (IEA); histone binding (IDA)
GO process: glycerol-3-phosphate metabolic process (IEA); glycerol catabolic process (IEA); response to cold (IEP); response to drug (IEP); response to ethanol (IDA); response to organic substance (IEP)
GO component: mitochondrial outer membrane (IEA); mitochondrion (IDA); nucleus (IDA)
Domains: Carbohydrate kinase, FGGY, C-terminal; Carbohydrate kinase, FGGY, N-terminal; Carbohydrate kinase, FGGY, conserved site; Glycerol kinase